Arl8b: innate immunity interactions
Curated in InnateDB. Organism: Mus musculus.

- Eed interacts with Arl8b (physical association). coimmunoprecipitation, stem cell, embryo, PMID 24457600; affinity chromatography technology, PMID 24457600